lercanidipine
Rattus norvegicus, Comparative Toxicogenomics Database, MeSH C060343

Lercanidipine results in decreased activity of protein:
- Mapk1, Mapk3 (PMID 18973813)

Lercanidipine results in decreased phosphorylation of protein:
- Pdgfrb (PMID 18973813)

Effects on cell and tissue processes:
- lercanidipine affects cell cycle, in Muscle, Smooth, Vascular (PMID 18973813)
- lercanidipine results in decreased cell population proliferation, in Muscle, Smooth, Vascular (PMID 18973813)
- lercanidipine results in decreased regulation of blood pressure, in Cardiovascular System (PMID 10945845)
